SLN-PLN-SERCA1A complex
Homo sapiens, CORUM

Synonyms: SLN-PLN-ATP2A1 complex
Functions: regulation of ATPase-coupled calcium transmembrane transporter activity
Cell line: Skeletal muscle fibers
Purification: coimmunoprecipitation
Reference: PMID 24358354

Subunits (3):
- SLN (sarcolipin): Sarcolipin
- PLN (phospholamban): Phospholamban
- ATP2A1 (ATPase sarcoplasmic/endoplasmic reticulum Ca2+ transporting 1): Sarcoplasmic/endoplasmic reticulum calcium ATPase 1
